Ligand: GW3965
Type: synthetic organic

Targets:
Liver X receptor-α [NR1H3] (agonist; pEC50 6.7; human; PMID 11985463)
Liver X receptor-β [NR1H2] (agonist; pEC50 7.5; human; PMID 11985463)